MNXR195545: Protoporphyrinogen oxidase (anaerobic, menaquinone)

Reaction: protoporphyrin IX (MNXM1364476) + 3 Menaquinol 8 (MNXM1368769) = 3 MK-8 (MNXM1370053) + protoporphyrinogen IX (MNXM351)
Mass and charge balanced.

The same reaction in each source database:
- BiGG PPPGO2 (Protoporphyrinogen oxidase (anaerobic, menaquinone)): 3 Menaquinol 8 + Protoporphyrin = 3 Menaquinone 8 + Protoporphyrinogen IX
